Pathway figure: 脊髓小胶质细胞/星形胶质细胞参与EIA过程的可能机制Figure 2 Possible mechanisms of spinal cord microglia/astrocyte involvement in the process of EIARegular aerobic exercise can reduce the activity of microglia and astrocytes
Paper: 脊髓小胶质细胞/星形胶质细胞在运动镇痛中的作用机制. 爽 胡, et al. Zhong Nan Da Xue Xue Bao Yi Xue Ban. 2025 Aug 28;50(8). PMC12723254, F2
Possible Homo sapiens genes, matched automatically to the figure's text: TLR4, TNF, MTOR, BDNF, JAK2, STAT3

Caption: 脊髓小胶质细胞/星形胶质细胞参与EIA过程的可能机制Figure 2 Possible mechanisms of spinal cord microglia/astrocyte involvement in the process of EIARegular aerobic exercise can reduce the activity of microglia and astrocytes. Exercise downregulates the expression of P2X4 and P2X7 receptors in microglia and inhibits the BDNF/Akt/mTOR pathway. Additionally, it suppresses the p38-MAPK, TLR4/NF-κB, and IL-6/JAK2/STAT3 pathways in both microglia and astrocytes. This leads to a reduction in the release of pro-inflammatory factors such as IL-1β, IL-6, BDNF, and TNF-α, thereby normalizing the function of glial cells. These processes ultimately result in the alleviation of pain. EIA: Exercise-induced analgesia; Akt: Protein kinase B; mTOR: Mechanistic target of rapamycin
